A biochemical reaction

Equation
Chorismate + 2 L-Glutamine + H2O <=> 4-Amino-4-deoxychorismate + 2 L-Glutamate + Ammonia

Compounds
  H2O (C00001, H2O)
  Ammonia (C00014, NH3)
  L-Glutamate (C00025, C5H9NO4)
  L-Glutamine (C00064, C5H10N2O3)
  Chorismate (C00251, C10H10O6)
  4-Amino-4-deoxychorismate (C11355, C10H11NO5)

Substrate-product pairs
  Chorismate / 4-Amino-4-deoxychorismate (RC01418)

Pathways
  Folate biosynthesis (map00790)

Name of this reaction: chorismate:L-glutamine aminotransferase (2-amino-4-deoxychorismate-forming)
KEGG reaction R12939

Enzymes
  4-amino-4-deoxychorismate synthase (2-amino-4-deoxychorismate-forming) (EC 2.6.1.123)

Orthologs
  4-amino-4-deoxychorismate synthase (2-amino-4-deoxychorismate-forming) component II (pabA, K25575)
  4-amino-4-deoxychorismate synthase (2-amino-4-deoxychorismate-forming) component I (pabB, K25578)

Comment
  three-step reaction (see R00256+R12937+R12938)
